Reaction: 2-amino-4,5-dihydroxy-6-oxo-7-(phosphooxy)heptanoate L-aspartate-4-semialdehyde-lyase (glycerone-phosphate-forming)
KEGG reaction R10673

Equation
2-Amino-4,5-dihydroxy-6-oxo-7-(phosphooxy)heptanoate <=> Glycerone phosphate + L-Aspartate 4-semialdehyde

Compounds
- Glycerone phosphate (C00111, C3H7O6P)
- L-Aspartate 4-semialdehyde (C00441, C4H7NO3)
- 2-Amino-4,5-dihydroxy-6-oxo-7-(phosphooxy)heptanoate (C20644, C7H14NO9P)

Substrate-product pairs
- Glycerone phosphate / 2-Amino-4,5-dihydroxy-6-oxo-7-(phosphooxy)heptanoate (RC00603)
- L-Aspartate 4-semialdehyde / 2-Amino-4,5-dihydroxy-6-oxo-7-(phosphooxy)heptanoate (RC00721)

Pathways
- Biosynthesis of various other secondary metabolites (map00997)
- Metabolic pathways (map01100)
- Biosynthesis of secondary metabolites (map01110)

Modules
- Grixazone biosynthesis, aspartate 4-semialdehyde => grixazone B (M00905)

Enzymes
- 2-amino-4,5-dihydroxy-6-oxo-7-(phosphooxy)heptanoate synthase (EC 4.1.2.56)

Orthologs
- 2-amino-4,5-dihydroxy-6-oxo-7-(phosphooxy)heptanoate synthase (griI, K18287)

Cross-references
- RHEA: 26316
